Pathway figure: Autoimmune response signatures for ovarian cancer
Paper: Proteome Profiling Uncovers an Autoimmune Response Signature That Reflects Ovarian Cancer Pathogenesis. Makoto Kobayashi, et al. Cancers (Basel). 2020 Feb;12(2):485. PMC7072578, F2
Possible Homo sapiens genes, matched automatically to the figure's text: TXN, ARF4, ORM1, STC2, SAA1, PIGR, YPEL3, LGALS3BP, PKD1, SERPINE1, SESN1, SERPING1, RNF38, HSPB1, CTNNB1, AR, NFATC4, CAPN1, CTSO, TMEM97, ESR1, SMYD2, RBFOX2, PTEN, TMSB4X, TMSB10, MYC, ANXA2, MIR194-2HG, BRCA1, KIF24, RFFL, ACTBL2, E4F1, PLK1, SUMO1, KRT17, CEP170, PSMA7, AGR2, SH3RF2, PRDX1, G6PD, SCPEP1, BAG1, PDK1, PHF20, ZNF217, MDK, TP73, KDM5B, CENPK, NOP56, MYH9, TNFRSF10A, SERINC3, CEP55, CALU, GSR, IGF2BP1, POU2F1, RPTOR, PTBP1, UVRAG, TP53, NACA, DNAJA2, MLF2, SRSF1, EIF4G1, KRT8, TPI1, ENO1, FUBP1, RBM38, VIM, HSPA2, MDM4, CD74, GSTP1, DPYSL2, P4HB

Caption: Autoimmune response signatures for ovarian cancer. Ingenuity Pathway Analysis (IPA) for immunoglobulin (Ig)-bound proteins that had a case–control ratio > 1.2 in early stage ovarian cancer and for which the protein target was identified ovarian cancer cell lines (A). (B) and (C) represent the top 2 IPA-derived networks based on Ig-bound protein features described in . (D) represents IPA-derived network based on OVCAR8 MHC-II bound peptidome. TP53 and MYC are marked as red and blue, respectively.
